# NCK1
Organism: Homo sapiens
Identifier: P16333
Protein name: SH2/SH3 adapter protein NCK1

Regulation collected from pathway and interaction resources:
1. PAK1 (Serine/threonine-protein kinase PAK 1) activates NCK1 [Cui2007, DOMINO, ELM, HINT, HPRD, InnateDB, LMPID, NetPath, PhosphoPoint, SPIKE, SignaLink3, Wang; PMID 10805734, 15784622, 8798379, 11278553, 16490784, 33961781, 8824201, 10330411, 11278241, 10026169, 9755165, 11157752, 23331499]
2. EGFR (Epidermal growth factor receptor) activates NCK1 [BEL-Large-Corpus, CancerCellMap, Cui2007, DOMINO, HINT, HPRD, IntAct, Lit-BM-17, NetPath, PhosphoPoint, SIGNOR, SPIKE, SignaLink3, Wang; PMID 9843575, 16273093, 24658140, 25402006, 8662998, 9362449, 31980649, 10026169, 1333047, 15951569, 23331499]
3. CBL (E3 ubiquitin-protein ligase CBL) inhibits NCK1 [DOMINO, HINT, HPRD, IntAct, Li2012, Lit-BM-17, SIGNOR, SPIKE; PMID 7517397, 10829062, 10967110, 24287595, 33961781, 10204582, 10372803, 11494134, 16503409, 9851874]
4. ABL1 (Tyrosine-protein kinase ABL1) activates NCK1 [DOMINO, HINT, HPRD, Lit-BM-17, PhosphoPoint, PhosphoSite, RLIMS-P, SIGNOR, SPIKE, SignaLink3, iPTMnet, phosphoELM; PMID 17474147, 7926767, 11494134, 12379115, 10372803, 10967110, 22327338, 20841568, 23331499]
5. PDGFRB (Platelet-derived growth factor receptor beta) activates NCK1 [ELM, HPRD, PhosphoPoint, SIGNOR, SPIKE, SignaLink3, Wang; PMID 16636066, 9362449, 10026169, 16189514, 1333047, 23331499]
6. TNK2 (Activated CDC42 kinase 1) acts on NCK1 [DOMINO, HINT, HPRD, IntAct, Lit-BM-17, PhosphoPoint, SPIKE; PMID 16137687, 21309750, 26496610, 33961781, 11278436, 16189514]
7. PAK2 (Serine/threonine-protein kinase PAK 2) acts on NCK1 [DOMINO, HINT, HPRD, HuRI, InnateDB, IntAct, Lit-BM-17, PhosphoPoint, SPIKE; PMID 16374509, 11278553, 33961781, 11160719, 32296183]
8. BLNK (B-cell linker protein) acts on NCK1 [HPRD, Li2012, Lit-BM-17, NetPath, SPIKE, Wang; PMID 11487585, 9697839, 25241761, 16189514]
9. CD247 (T-cell surface glycoprotein CD3 zeta chain) acts on NCK1 [TCRcuration; PMID 12110186, 15972658, 18408722, 23109003]
10. CD3E (T-cell surface glycoprotein CD3 epsilon chain) activates NCK1 [ELM, HINT, HPRD, IntAct, LMPID, Lit-BM-17, NetPath, SIGNOR, SPIKE, Wang; PMID 17617578, 18644376, 12110186, 18955169]
11. MAP4K1 (Mitogen-activated protein kinase kinase kinase kinase 1) acts on NCK1 [DOMINO, HINT, HPRD, IntAct, Li2012, Lit-BM-17, NetPath, PhosphoPoint, SPIKE, Wang; PMID 17474147, 9346925, 9891069, 11279207]
12. DOK1 (Docking protein 1) acts on NCK1 [CA1, Cui2007, HPRD, Li2012, Wang; PMID 10202139, 9233798, 12087092]
13. TNIK (TRAF2 and NCK-interacting protein kinase) acts on NCK1 [DOMINO, HINT, HPRD, InnateDB, IntAct, PhosphoPoint, SPIKE; PMID 17474147, 10521462, 33961781]
14. CBLB (E3 ubiquitin-protein ligase CBL-B) activates NCK1 [HPRD, SIGNOR, SPIKE; PMID 16503409, 16189514]
15. CSNK1G2 (Casein kinase I isoform gamma-2) acts on NCK1 [HPRD, PhosphoPoint, SPIKE; PMID 9006905, 16189514]
16. EPHB1 (Ephrin type-B receptor 1) activates NCK1 [HPRD, PhosphoPoint, SignaLink3, Wang; PMID 9430661, 23331499]
17. ERBB3 (Receptor tyrosine-protein kinase erbB-3) acts on NCK1 [DOMINO, HINT, PhosphoPoint, SPIKE; PMID 16273093, 22973453]
18. KDR (Vascular endothelial growth factor receptor 2) acts on NCK1 [HPRD, PhosphoPoint, SPIKE; PMID 16966330, 9405464]
19. MAP4K4 (Mitogen-activated protein kinase kinase kinase kinase 4) acts on NCK1 [HPRD, PhosphoPoint; PMID 10805734, 9135144]
20. MINK1 (Misshapen-like kinase 1) acts on NCK1 [HINT, HPRD, PhosphoPoint; PMID 15469942, 33961781]
21. PKN2 (Serine/threonine-protein kinase N2) acts on NCK1 [CancerCellMap, Cui2007, HPRD, NetPath, PhosphoPoint, Wang; PMID 10026169, 8910519]
22. RAC1 (Ras-related C3 botulinum toxin substrate 1) activates NCK1 [HPRD, SPIKE, Wang; PMID 10766742, 16189514]
23. TBK1 (Serine/threonine-protein kinase TBK1) acts on NCK1 [HPRD, PhosphoPoint, SPIKE; PMID 7706279, 16189514]
24. BCAR1 (Breast cancer anti-estrogen resistance protein 1) acts on NCK1 [HPRD, Li2012, Wang; PMID 12135674]
25. CD247+CD3D+CD3E+CD3G complex activates NCK1 [SIGNOR; PMID 12110186]
26. CRK (Adapter molecule crk) acts on NCK1 [HPRD, Li2012; PMID 9837978]
27. CTTN (Src substrate cortactin) activates NCK1 [ELM, KEGG-MEDICUS; PMID 20971703]
28. EFNB1 (Ephrin-B1) acts on NCK1 [ELM, Li2012, Wang; PMID 16636066]
29. EIF2AK2 (Interferon-induced, double-stranded RNA-activated protein kinase) inhibits NCK1 [SIGNOR; PMID 18835251]
30. EPHB2 (Ephrin type-B receptor 2) acts on NCK1 [HPRD, PhosphoPoint, Wang; PMID 9233798]
31. FLT1 (Vascular endothelial growth factor receptor 1) acts on NCK1 [HPRD, Li2012, PhosphoPoint, Wang; PMID 9600074]
32. FLT3 (Receptor-type tyrosine-protein kinase FLT3) acts on NCK1 [HPRD, PhosphoPoint; PMID 10409713]
33. FYN (Tyrosine-protein kinase Fyn) activates NCK1 [SPIKE, Wang; PMID 16966330]
34. IRS1 (Insulin receptor substrate 1) activates NCK1 [CA1, Cui2007, Wang; PMID 8265614]
35. MAP3K14 (Mitogen-activated protein kinase kinase kinase 14) activates NCK1 [CA1, Cui2007, Wang; PMID 9135144]
36. NTRK2 (BDNF/NT-3 growth factors receptor) acts on NCK1 [HPRD, PhosphoPoint; PMID 12074588]
37. PAK3 (Serine/threonine-protein kinase PAK 3) acts on NCK1 [HPRD, InnateDB, PhosphoPoint; PMID 11278553]
38. Signalling regulators without a cited paper, each activates NCK1: ANGPT1, MET, PDGFB, PDGFD, SRC, TEK, YES1 [Wang]
39. AR (Androgen receptor) regulates transcription of NCK1 [HTRIdb; PMID 20610535]
40. FOXP3 (Forkhead box protein P3) regulates transcription of NCK1 [HTRIdb; PMID 20554955]
41. Phosphorylation at Tyr105 by ABL1 [HPRD, PhosphoSite, RLIMS-P, SIGNOR, phosphoELM; PMID 22327338]
42. Binding partners, no direction known: ABCG5 [DOMINO, SPIKE; PMID 17474147]; ABI1 [HINT, HPRD, IntAct, SPIKE; PMID 11418237, 33961781, 17145710]; ABL2 [DOMINO, HINT, IntAct, Lit-BM-17, SPIKE; PMID 17474147, 33961781, 25241761]; ACAP1 [DOMINO, SPIKE; PMID 17474147]; ADAM15 [DOMINO, HPRD, InnateDB, SPIKE; PMID 16374509, 18296648]; AFF2 [DOMINO, SPIKE; PMID 17474147]; AGER [DOMINO, SPIKE; PMID 17474147]; AIRE [DOMINO, SPIKE; PMID 17474147]; AKAP6 [DOMINO, SPIKE; PMID 17474147]; ANK2 [DOMINO, SPIKE; PMID 17474147]; APOL5 [DOMINO, SPIKE; PMID 17474147]; ARHGEF11 [DOMINO, SPIKE; PMID 17474147]; ARHGEF7 [HPRD, Wang; PMID 10330411, 14559906]; ASAP1 [DOMINO, HINT, IntAct, Lit-BM-17, SPIKE; PMID 16636290, 17474147]; ASAP2 [DOMINO, HINT, SPIKE; PMID 17474147, 33961781]; ASB16 [DOMINO, SPIKE; PMID 17474147]; ASXL1 [DOMINO, SPIKE; PMID 17474147]; ATP2A3 [DOMINO, SPIKE; PMID 17474147]; BAZ2A [DOMINO, SPIKE; PMID 17474147]; BICRA [DOMINO, SPIKE; PMID 17474147]; BRCA1 [DOMINO, SPIKE; PMID 17474147]; BRD4 [DOMINO, SPIKE; PMID 17474147]; BRPF3 [DOMINO, SPIKE; PMID 17474147]; C6 [DOMINO, SPIKE; PMID 17474147]; CAST [DOMINO, SPIKE; PMID 17474147]; CAV2 [CancerCellMap, Cui2007, HPRD, NetPath, SPIKE, Wang; PMID 15504032, 12091389, 16189514]; CCKBR [DOMINO, SPIKE; PMID 17474147]; CCR10 [DOMINO, SPIKE; PMID 17474147]; CDC27 [DOMINO, SPIKE; PMID 17474147]; CELSR2 [DOMINO, SPIKE; PMID 17474147]
43. Binding partners, no direction known: CELSR3 [DOMINO, SPIKE; PMID 17474147]; CHAF1A [DOMINO, SPIKE; PMID 17474147]; CHRD [DOMINO, SPIKE; PMID 17474147]; CKAP5 [DOMINO, SPIKE; PMID 17474147]; CNTFR [DOMINO, SPIKE; PMID 17474147]; CNTNAP1 [DOMINO, SPIKE; PMID 17474147]; CSDE1 [DOMINO, SPIKE; PMID 17474147]; CSMD2 [DOMINO, SPIKE; PMID 17474147]; CYP4F2 [DOMINO, SPIKE; PMID 17474147]; DAB2 [DOMINO, SPIKE; PMID 17474147]; DAG1 [DOMINO, HINT, Lit-BM-17, SPIKE, Wang; PMID 17474147, 11724572]; DLGAP1 [DOMINO, SPIKE; PMID 17474147]; DLGAP2 [DOMINO, SPIKE; PMID 17474147]; DLGAP3 [DOMINO, SPIKE; PMID 17474147]; DLGAP4 [DOMINO, HuRI, SPIKE; PMID 17474147]; DLX4 [DOMINO, SPIKE; PMID 17474147]; DNM1 [HPRD, SPIKE; PMID 10206341, 17145710]; DOCK1 [DOMINO, SPIKE; PMID 17474147]; DOCK3 [DOMINO, SPIKE; PMID 17474147]; DOK2 [HPRD, NetPath, SPIKE, Wang; PMID 10428862, 11689432, 16189514]; DROSHA [DOMINO, Lit-BM-17, SPIKE; PMID 17474147, 26496610]; DTNBP1 [DOMINO, SPIKE; PMID 17474147]; DUSP15 [DOMINO, SPIKE; PMID 17474147]; ECT2 [DOMINO, SPIKE; PMID 17474147]; EFS [DOMINO, HINT, SPIKE; PMID 17474147, 26871637]; EHMT2 [DOMINO, SPIKE; PMID 17474147]; EIF2B2 [HPRD, SPIKE; PMID 11959995, 16189514]; EIF2S2 [HPRD, Lit-BM-17, SPIKE; PMID 11959995, 16189514]; ELK3 [DOMINO, SPIKE; PMID 17474147]; EPS15 [DOMINO, SPIKE; PMID 17474147]
44. Binding partners, no direction known: EPX [DOMINO, SPIKE; PMID 17474147]; F2RL2 [DOMINO, SPIKE; PMID 17474147]; FAM110A [DOMINO, SPIKE; PMID 17474147]; FANCA [DOMINO, SPIKE; PMID 17474147]; FASLG [HINT, HPRD, IntAct, Lit-BM-17, SPIKE; PMID 11741599, 16595635, 19807924, 26871637]; FCGR2B [DOMINO, SPIKE; PMID 17474147]; FCGR2C [DOMINO, SPIKE; PMID 17474147]; FLNB [DOMINO, SPIKE; PMID 17474147]; FLNC [DOMINO, SPIKE; PMID 17474147]; FOXH1 [DOMINO, SPIKE; PMID 17474147]; FYB1 [DOMINO, HINT, Lit-BM-17, NetPath, SPIKE, Wang; PMID 17474147, 22074159, 10747096]; GAB2 [Cui2007, Wang]; GABBR1 [DOMINO, SPIKE; PMID 17474147]; GAD1 [DOMINO, SPIKE; PMID 17474147]; GHR [DOMINO, Lit-BM-17, SPIKE; PMID 17474147, 25241761]; GNS [DOMINO, SPIKE; PMID 17474147]; GPR45 [DOMINO, SPIKE; PMID 17474147]; GSTZ1 [DOMINO, SPIKE; PMID 17474147]; H1-4 [DOMINO, SPIKE; PMID 17474147]; HNRNPR [DOMINO, SPIKE; PMID 17474147]; HOXC8 [DOMINO, SPIKE; PMID 17474147]; ID4 [DOMINO, SPIKE; PMID 17474147]; IL3RA [DOMINO, SPIKE; PMID 17474147]; ISG20L2 [DOMINO, SPIKE; PMID 17474147]; JAK2 [DOMINO, SPIKE; PMID 17474147]; KHDRBS1 [HINT, HPRD, Lit-BM-17; PMID 9010224, 9362449, 10805734, 22745667]; KIF13A [DOMINO, SPIKE; PMID 17474147]; KIFC2 [DOMINO, SPIKE; PMID 17474147]; KMT2B [DOMINO, SPIKE; PMID 17474147]; LCP2 [BioGRID, Cui2007, HINT, HPRD, InnateDB, IntAct, KEGG, Lit-BM-17, NetPath, SPIKE, Wang; PMID 10229072, 15388330, 15929943, 20562827, 21725281, 31467278, 9846482, 22267732, 10747096, 15668918, 16189514]
45. Binding partners, no direction known: LRRC3 [DOMINO, SPIKE; PMID 17474147]; MAP4 [DOMINO, SPIKE; PMID 17474147]; MAP4K3 [DOMINO, SPIKE; PMID 17474147]; MAP4K5 [DOMINO, SPIKE; PMID 17474147]; MED14 [DOMINO, SPIKE; PMID 17474147]; MEPE [DOMINO, SPIKE; PMID 17474147]; MYLK [DOMINO, SPIKE; PMID 17474147]; MYRIP [DOMINO, SPIKE; PMID 17474147]; NCK1 [HINT, NetPath; PMID 16636066, 32317279, 10026169, 15668918, 9846482]; NCKAP1 [HINT, HPRD; PMID 11418237, 33961781, 8605018]; NCKAP5 [DOMINO, HINT, HPRD, SPIKE; PMID 17474147, 33961781, 9344857]; NCKIPSD [HINT, HPRD, Lit-BM-17, SIGNOR; PMID 11278500, 33961781, 14559906]; NEK8 [DOMINO, SPIKE; PMID 17474147]; NELFB [DOMINO, SPIKE; PMID 17474147]; NFASC [DOMINO, SPIKE; PMID 17474147]; NHSL2 [HuRI, IntAct; PMID 32296183]; NHSL3 [HINT, IntAct; PMID 33961781, 21988832]; NKX2-1 [DOMINO, SPIKE; PMID 17474147]; NOTCH3 [DOMINO, SPIKE; PMID 17474147]; NPHS1 [HPRD, SPIKE; PMID 16525419, 16543952, 17145710]; NPVF [DOMINO, SPIKE; PMID 17474147]; NR5A1 [DOMINO, IntAct, SPIKE; PMID 17474147, 39009827]; NXPH3 [DOMINO, SPIKE; PMID 17474147]; OXT [DOMINO, SPIKE; PMID 17474147]; P2RX7 [DOMINO, SPIKE; PMID 17474147]; PAX3 [DOMINO, SPIKE; PMID 17474147]; PAX7 [DOMINO, SPIKE; PMID 17474147]; PDIA2 [DOMINO, SPIKE; PMID 17474147]; PHACTR2 [DOMINO, SPIKE; PMID 17474147]; PIK3AP1 [HINT, HuRI; PMID 33961781]
46. Binding partners, no direction known: PIK3C2B [DOMINO, SPIKE; PMID 17474147]; PIK3CD [DOMINO, SPIKE; PMID 17474147]; PLCG1 [HPRD, Wang; PMID 9314836]; PNMA2 [DOMINO, SPIKE; PMID 17474147]; POLR1B [DOMINO, SPIKE; PMID 17474147]; PRICKLE3 [DOMINO, SPIKE; PMID 17474147]; PRX [DOMINO, SPIKE; PMID 17474147]; PTK2 [HINT, Wang; PMID 11950595, 8879209]; PTPN4 [DOMINO, SPIKE; PMID 17474147]; RAG1 [DOMINO, SPIKE; PMID 17474147]; RAPGEF1 [DOMINO, SPIKE; PMID 17474147]; RASA1 [HPRD, IntAct, Lit-BM-17, SPIKE, Wang; PMID 10508618, 21664272, 9233798, 16189514]; RHOU [HPRD, SPIKE; PMID 15556869]; RIMS1 [DOMINO, SPIKE; PMID 17474147]; RIMS2 [DOMINO, SPIKE; PMID 17474147]; RIN3 [DOMINO, SPIKE; PMID 17474147]; RP1L1 [DOMINO, SPIKE; PMID 17474147]; RPL13 [DOMINO, SPIKE; PMID 17474147]; RPP38 [DOMINO, SPIKE; PMID 17474147]; RRAS [DOMINO, HINT, HPRD, Lit-BM-17, SPIKE; PMID 17474147, 10671570]; RYR1 [DOMINO, SPIKE; PMID 17474147]; SASH1 [DOMINO, SPIKE; PMID 17474147]; SCARF2 [DOMINO, SPIKE; PMID 17474147]; SELENON [DOMINO, SPIKE; PMID 17474147]; SEMA7A [DOMINO, SPIKE; PMID 17474147]; SF3B4 [DOMINO, SPIKE; PMID 17474147]; SHANK2 [DOMINO, SPIKE; PMID 17474147]; SHANK3 [DOMINO, Lit-BM-17, SPIKE; PMID 17474147, 21988832]; SHROOM2 [DOMINO, SPIKE; PMID 17474147]; SLC22A3 [DOMINO, SPIKE; PMID 17474147]
47. Binding partners, no direction known: SLC23A1 [DOMINO, SPIKE; PMID 17474147]; SLC24A1 [DOMINO, SPIKE; PMID 17474147]; SNX12 [DOMINO, SPIKE; PMID 17474147]; SNX17 [DOMINO, SPIKE; PMID 17474147]; SNX3 [DOMINO, SPIKE; PMID 17474147]; SNX6 [Cui2007, Wang]; SNX7 [DOMINO, SPIKE; PMID 17474147]; SNX8 [DOMINO, SPIKE; PMID 17474147]; SOCS7 [HINT, HPRD, InnateDB, Lit-BM-17; PMID 17803907, 33961781, 9344857]; SOS2 [DOMINO, HINT, IntAct, SPIKE; PMID 17474147, 33961781]; SP1 [DOMINO, SPIKE; PMID 17474147]; SPEN [DOMINO, SPIKE; PMID 17474147]; SUV39H2 [DOMINO, SPIKE; PMID 17474147]; SYNJ1 [DOMINO, SPIKE; PMID 16137687]; SYNJ2 [DOMINO, HPRD, SPIKE; PMID 17474147, 10805734]; TGDS [DOMINO, SPIKE; PMID 17474147]; TGOLN2 [DOMINO, SPIKE; PMID 17474147]; TLR9 [DOMINO, SPIKE; PMID 17474147]; TMPO [DOMINO, SPIKE; PMID 17474147]; TMPO [DOMINO, SPIKE; PMID 17474147]; TPSAB1 [DOMINO, SPIKE; PMID 17474147]; TPSB2 [DOMINO, SPIKE; PMID 17474147]; TPX2 [DOMINO, SPIKE; PMID 17474147]; TRAIP [DOMINO, SPIKE; PMID 17474147]; TRIM39 [DOMINO, SPIKE; PMID 17474147]; TULP1 [DOMINO, SPIKE; PMID 17474147]; URB1 [DOMINO, SPIKE; PMID 17474147]; VAV1 [NetPath, Wang; PMID 9846482]; VPS13A [DOMINO, SPIKE; PMID 17474147]; WIPF1 [DIP, HINT, HPRD, IntAct, Lit-BM-17, SPIKE; PMID 10878810, 12620186, 33961781, 9694849, 26496610, 16189514]

Intercellular roles and location: intracellular
SIGNOR pathways: EGFR Signaling; Mitochondrial dynamics in T cell exhaustion; T cell activation
NetPath pathways: B cell receptor (BCR); Brain-derived neurotrophic factor (BDNF); Epidermal growth factor receptor (EGFR); Prolactin; T Cell Receptor (TCR)
SignaLink pathways: B-cell receptor; Receptor tyrosine kinase; T-cell receptor